MNXR159813: reaction in the MetaNetX namespace

Reaction: (3R)-3-hydroxydodecanoyl-[acp] (MNXM1092754) = (2E)-dodec-2-enoyl-[acp] (MNXM1092906) + H2O (WATER)
Not balanced or not checked.
Compounds:
- (3R)-3-hydroxydodecanoyl-[acp] (MNXM1092754; biggM:d3odecacp)
- (2E)-dodec-2-enoyl-[acp] (MNXM1092906; biggM:dodec2enacp)
- H2O (WATER; mnx:WATER), H2O, charge 0, SMILES [H]O[H]

The same reaction in each source database:
- BiGG O3DODEC: H2O H2O + (2E)-dodec-2-enoyl-[acp] = (3R)-3-hydroxydodecanoyl-[acp]
